ornithine lipid biosynthesis

Organisms with evidence: Sinorhizobium meliloti 1021, Serratia proteamaculans 568
Source: MetaCyc
The source copy stores no step order; order and directions below are inferred from shared metabolites.

Reaction steps:
1. L-ornithine + a (3R)-3-hydroxyacyl-[acyl-carrier protein] => a lyso-ornithine lipid + a soluble [acyl-carrier protein] + H+ (EC 2.3.2.30; RXN-12431)
   enzyme: L-ornithine N 3-hydroxy acyltransferase [Sinorhizobium meliloti], encoded by olsB (R00393)
   enzyme: L-ornithine N 3-hydroxy acyltransferase [Serratia proteamaculans 568], encoded by olsF (A8GEY0)
2. a lyso-ornithine lipid + an acyl-[acyl-carrier protein] => an ornithine lipid + a soluble [acyl-carrier protein] (EC 2.3.1.270; RXN-12432)
   enzyme: lyso-ornithine lipid O-acyltransferase [Sinorhizobium meliloti], encoded by olsA (R00404)
   enzyme: lyso-ornithine lipid O-acyltransferase [Serratia proteamaculans 568], encoded by olsF (A8GEY0)

Genes (3): olsB, olsF, olsA

Identifier: PWY-6818
Synonyms: ornithine amide lipid biosynthesis
Pathway class: Fatty Acid and Lipid Biosynthesis
Expected taxonomic range: Bacteria
Key reactions: lyso-ornithine lipid O-acyltransferase; L-ornithine N 3-hydroxy acyltransferase
